SynGO synapse annotation of Gabra5
Organism: Rattus norvegicus
Type: Gene Ontology causal activity model
Rationale: Fig,5: "Double-labeling experiments with the postsynaptic GABAergic markers β2/3 or γ2 GABAAR subunits or gephyrin (Fig. 5 F-Q), showed that the α5 immunoreactivity (arrows, Fig. 5 F-N), was associated with synaptic membranes at GABAergic synapses.". Experimental description: "Briefly, 35-70 day old Sprague Dawley rats were anesthetized as described above and perfused with 800 ..."
Gene products: Gabra5

Annotated activities:
1. activity of Gabra5 [PMID 16998906]
   occurs in: postsynaptic specialization membrane (part of GABA-ergic synapse (part of hippocampal formation)) [PMID 16998906]